Reaction: ubiquinone-8 (MNXM1368798) = ubiquinol-8 (MNXM191)
Not balanced or not checked.

The same reaction in each source database:
- ModelSEED: 2 H+ + Ubiquinone-8 = Ubiquinol-8
- ModelSEED: 2 H+ + Ubiquinone-8 = ubiquinol(8)

Names: RXN0-5244.c.chlamyexp.CPD-9956_UBIQUINONE-8; RXN0-5244.c.chlamyexp.UBIQUINOL-8_UBIQUINONE-8

Source identifiers: ModelSEED rxn38983, ModelSEED rxn38987
MetaNetX MNXR182665
